dharma (ZFIN:ZDB-GENE-990415-22)
GO-CAM causal activity model. Organism: Danio rerio.

Annotated activities:
- dharma acts causally upstream of or within determination of left/right asymmetry in lateral mesoderm [PMID 12702646]
- dharma acts causally upstream of or within embryonic pattern specification [PMID 15581885]
- dharma acts causally upstream of or within floor plate development [PMID 9007233]
- dharma acts causally upstream of or within eye morphogenesis [PMID 9007234]
- dharma acts causally upstream of or within somite development [PMID 9007233]
- dharma acts causally upstream of or within notochord development [PMID 9007234]
- dharma acts causally upstream of or within heart looping [PMID 9334285]
- dharma acts causally upstream of or within axial mesoderm morphogenesis [PMID 9007234]
- dharma acts causally upstream of or within developmental pigmentation [PMID 9007256]
- dharma acts causally upstream of or within positive regulation of fibroblast growth factor receptor signaling pathway [PMID 16873584]
- dharma acts causally upstream of or within brain morphogenesis [PMID 9007238]
- dharma acts causally upstream of or within determination of left/right symmetry [PMID 9334285]
- dharma acts causally upstream of or within Spemann organizer formation [PMID 10704853]
- dharma acts causally upstream of or within embryonic heart tube morphogenesis [PMID 9334285]
- dharma acts causally upstream of or within regulation of BMP signaling pathway (part of heart jogging) [PMID 9334285]
- dharma acts causally upstream of or within notochord formation [PMID 9334285]
- dharma acts causally upstream of or within axial mesoderm formation [PMID 14579381]